Organism: Homo sapiens
Source: UniProt keyword, keyword

Members (417):
1. 2, ACOD1, ADAR, ADARB1, ADGRB1, AIM2, AKAP8, AKIRIN2, ALPK1, ANKRD17, ANXA1, APOBEC3A, APOBEC3B, APOBEC3C, APOBEC3D, APOBEC3F, APOBEC3G, APOBEC3H, ARG1, ARG2, ARHGEF2, ARID5A, ATP1B1, AXL, BCL10, BPI, BPIFA1, BPIFB1, BPIFC, BST2, BTK, C1QA, C1QB, C1QBP, C1QC, C1R, C1RL, C1S, C2, C3, C4A, C4B, C4BPA, C4BPB, C5, C6, C7, C8A, C8B, C8G
2. C9, CACTIN, CAMP, CARD8, CARD9, CASP4, CCDC92, CD14, CD160, CD177, CD180, CD1D, CD209, CD244, CD46, CD55, CD6, CD84, CFB, CFD, CFH, CFI, CFP, CGAS, CHID1, CLEC10A, CLEC4A, CLEC4C, CLEC4D, CLEC4E, CLEC4M, CLEC5A, CLEC6A, CLEC7A, CLU, CNPY3, COLEC11, CR1, CR2, CRCP, CSF1, CSF1R, CX3CR1, CYBC1, CYLD, DAB2IP, DCST1, DDX1, DDX21, DDX3X
3. DDX60, DEFA5, DEFA6, DHX15, DHX16, DHX36, DHX58, DHX9, DTX3L, ECSIT, EIF2AK2, ENDOD1, F2RL1, FADD, FCER1G, FCGR1A, FCN1, FCN2, FCN3, FGA, FGB, FGR, G3BP1, G3BP2, GAPDH, GATA3, GBP1, GBP2, GBP3, GBP4, GBP5, GBP6, GBP7, GP2, GPER1, GSDMD, GZMM, HAVCR2, HCK, HERC5, HEXIM1, HK1, HLA-A, HLA-B, HLA-C, HLA-E, HMGB1, HMGB2, HMGB3, HTN3
4. HVCN1, IFI16, IFI27, IFI35, IFI6, IFIH1, IFIT1, IFIT2, IFIT3, IFIT5, IFITM1, IFITM2, IFITM3, IL17A, IL17F, IL17RA, IL1RAP, IL1RL2, IL23A, IL23R, IL27, IL34, IL36A, IL36B, IL36G, IL36RN, ILRUN, INAVA, IRAK1, IRAK4, IRF1, IRF3, IRF5, IRF7, IRGM, ISG15, ISG20, ITCH, ITGAM, JAK2, JAK3, KAT5, KLRC1, KLRC2, KLRD1, KLRF1, KLRG1, KLRK1, LACC1, LBP
5. LCN2, LGALS3, LGR4, LILRA2, LILRA4, LILRA5, LY86, LY9, LY96, LYAR, LYN, MAP3K5, MAP4K2, MARCO, MASP1, MASP2, MATR3, MAVS, MBL2, MCOLN2, MEFV, METTL3, MFHAS1, MIF, MMP3, MORC3, MPEG1, MR1, MSRB1, MST1R, MX1, MX2, MYD88, N4BP1, N4BP3, NAGK, NAIP, NEURL3, NLRC4, NLRC5, NLRP1, NLRP10, NLRP2, NLRP2B, NLRP3, NLRP6, NLRP9, NLRX1, NMB, NMI
6. NOD1, NOD2, NONO, NR1H4, OAS1, OAS2, OAS3, OASL, OPTN, OTUD4, OTULIN, OXGR1, PADI4, PARP1, PARP14, PARP9, PCBP2, PELI3, PGLYRP1, PGLYRP3, PGLYRP4, PIK3CD, PLA2G2F, PLD4, PLPP6, PML, POLR3A, POLR3B, POLR3C, POLR3D, POLR3E, POLR3F, POLR3G, POLR3H, POLR3K, PPP6C, PQBP1, PRDM1, PRKD1, PRKDC, PSPC1, PSTPIP1, PYCARD, PYDC2, RBM14, RDUR, RIGI, RIOK3, RIPK2, RNASET2
7. RNF135, RNF166, RNF185, RSAD2, S100A12, S100A8, S100A9, SAMD9, SAMHD1, SARM1, SEC14L1, SENP7, SERINC3, SERINC5, SETD2, SFPQ, SFTPD, SH2D1A, SH2D1B, SIGLEC10, SIRT2, SKP2, SLAMF1, SLAMF6, SLAMF7, SLC15A2, SLC15A3, SLC15A4, SLC46A2, SLPI, SMIM30, SMPDL3B, SPIRE1, SPON2, SSC5D, STING1, STMP1, SUSD4, SYK, TARM1, TASL, TAX1BP1, TBK1, TBKBP1, TICAM1, TICAM2, TIFA, TIRAP, TLR1, TLR10
8. TLR2, TLR3, TLR4, TLR5, TLR6, TLR7, TLR8, TLR9, TMED1, TMEM106A, TMEM120A, TMEM33, TMEM43, TMEM45B, TNFAIP8L2, TNFRSF14, TOLLIP, TRAF4, TRDV1, TRDV2, TRDV3, TREM1, TREML4, TRGV2, TRGV3, TRGV4, TRGV5, TRGV8, TRGV9, TRIL, TRIM13, TRIM14, TRIM23, TRIM25, TRIM26, TRIM29, TRIM31, TRIM38, TRIM4, TRIM5, TRIM56, TRIM62, TRIM65, TRIM8, TTC4, TTLL12, UAP1, UBL7, UMOD, UNC93B1
9. USP14, USP27X, USP29, USP44, VSIG4, WRNIP1, XRCC5, XRCC6, YTHDF2, ZBP1, ZBTB1, ZC3HAV1, ZCCHC3, ZDHHC18, ZDHHC5, ZNF683, ZNFX1

Category: Innate immunity